Organism: Homo sapiens
Source: Vesiclepedia, tissue

Members (47):
- ACTB, ALDH3B1, ANXA1, ANXA2, BASP1, CALM1, CALM2, CALM3, CAPS, CD59, CD63, CFL1, CHST1, CIB1, CLIC1, EPS8L2, EZR, GAPDH, GDI2, GNB2, GPRC5C, GSTP1, HSPA1A, HSPA1B, MIF, MSN, MUC1, MUC16, MUC4, MYL6, NHERF1, PKM, PPIA, PROM1, RDX, SERPINB3, SLC34A2, SLC6A14, STOM, TAGLN2, TKT, TSG101, TSPAN1, TUBA1C, UBB, UBC, YWHAZ

Category: Tracheobronchial cells